cis-cyclopropane-keto-meroacid-1-AMP (cpd16940) in ModelSEED biochemistry

formula C68H123N5O9P, charge -1, mass 1184.0

Formed in:
- AMP + 2 H+ + cis-cyclopropane-keto-meroacid-1-ACP <=> ACP + cis-cyclopropane-keto-meroacid-1-AMP (rxn13468)
Consumed in:
- H2O + carboxy hexacosanoyl-CoA + cis-cyclopropane-keto-meroacid-1-AMP <=> CoA + CO2 + AMP + cis-cyclopropane-keto-meroacid-1-mycolate (rxn13514)